MNXR205120: reaction in the MetaNetX namespace

Reaction: (6Z,9Z,12Z,15Z,18Z)-tetracosapentaenoyl-CoA + sn-glycerol 3-phosphate = 1-Acylglycerol-3P-6,9,12,15,18-Tetraco + CoA
Mass and charge balanced.
Compounds:
- (6Z,9Z,12Z,15Z,18Z)-tetracosapentaenoyl-CoA (MNXM1103884; chebi:74084), C45H68N7O17P3S, charge -4, SMILES CCCCC/C=C\C/C=C\C/C=C\C/C=C\C/C=C\CCCCC(=O)SCCNC(=O)CCNC(=O)[C@H](O)C(C)(C)COP(=O)([O-])OP(=O)([O-])OC[C@H]1O[C@@H](N2C=NC3=C2N=CN=C3N)[C@H](O)[C@@H]1OP(=O)([O-])[O-]
- sn-glycerol 3-phosphate (MNXM66; chebi:57597), C3H7O6P, charge -2, SMILES O=P([O-])([O-])OC[C@H](O)CO
- 1-Acylglycerol-3P-6,9,12,15,18-Tetraco (MNXM1560499; vmhM:M00456), C27H43O7P, charge -2, SMILES CCCCCC=CCC=CCC=CCC=CCC=CCCCCC(=O)OC[C@H](O)COP(=O)([O-])[O-]
- CoA (MNXM727276; chebi:57287), C21H32N7O16P3S, charge -4, SMILES CC(C)(COP(=O)([O-])OP(=O)([O-])OC[C@H]1O[C@@H](N2C=NC3=C2N=CN=C3N)[C@H](O)[C@@H]1OP(=O)([O-])[O-])[C@@H](O)C(=O)NCCC(=O)NCCS

The same reaction in each source database:
- VMH HMR_0540: tetracosapentaenoyl coenzyme A, n-6 + Glycerol 3-phosphate => Coenzyme A + 1-Acylglycerol-3P-6,9,12,15,18-Tetraco
